XRN1 (5-3 exoribonuclease 1)
Signalling relations curated in SPIKE. Organism: Homo sapiens.

- Interacts with: ALDOA (Y2H) [PMID 15231747]; AP1G2 (IP) [PMID 16713569]; PABPC4 (Y2H) [PMID 15231747]; HEATR1 (Y2H) [PMID 15231747]; HEBP1 (Y2H) [PMID 15231747]; STAM2 (IP) [PMID 16713569]; LDHA (Y2H) [PMID 15231747]; NDUFA13 (Y2H) [PMID 15231747]; CCT5 (Y2H) [PMID 15231747]; SMARCD2 (Y2H) [PMID 15231747]; HNRNPA1 (Y2H) [PMID 15231747]; DCP1A (Y2H) [PMID 17145710]; BAG6 (IP) [PMID 15231747, 16713569]; WAPL (Y2H) [PMID 15231747]; DPP7 (Y2H) [PMID 15231747]